MNXR158382: Beta-N-Acetylhexosaminidase

Reaction: Gm2A (MNXM1092273) + N-acetyl-D-galactosamine (MNXM1105933) + Ganglioside GM3 (homo sapiens) (MNXM8636) = Gm2A:Gm2-Ganglioside (MNXM1092274) + H2O (WATER)
Not balanced or not checked.

The same reaction in each source database:
- BiGG HMR_0836 (Beta-N-Acetylhexosaminidase): N-Acetyl-D-galactosamine + Ganglioside GM3 (homo sapiens) + Gm2A = H2O H2O + Gm2A:Gm2-Ganglioside
